RHEA:76803: 2-aminopentan-1-ol + NAD(+) + H2O = 1-hydroxypentan-2-one + NH4(+) + NADH + H(+)

Left side:
- 2-aminopentan-1-ol [2-aminopentan-1-ol(1+)]: CHEBI:195443; formula C5H14NO, charge 1; SMILES CCCC([NH3+])CO
- NAD(+) [NAD(1−)]: CHEBI:57540; formula C21H26N7O14P2, charge -1; SMILES NC(=O)c1ccc[n+]([C@@H]2O[C@H](COP(=O)([O-])OP(=O)([O-])OC[C@H]3O[C@@H](n4cnc5c(N)ncnc54)[C@H](O)[C@@H]3O)[C@@H](O)[C@H]2O)c1
- H2O [water]: CHEBI:15377; formula H2O, charge 0; SMILES O
Right side:
- 1-hydroxypentan-2-one [1-Hydroxy-2-pentanone]: CHEBI:89466; formula C5H10O2, charge 0; SMILES CCCC(=O)CO
- NH4(+) [ammonium]: CHEBI:28938; formula H4N, charge 1; SMILES [NH4+]
- NADH [NADH(2−)]: CHEBI:57945; formula C21H27N7O14P2, charge -2; SMILES NC(=O)C1=CN([C@@H]2O[C@H](COP(=O)([O-])OP(=O)([O-])OC[C@H]3O[C@@H](n4cnc5c(N)ncnc54)[C@H](O)[C@@H]3O)[C@@H](O)[C@H]2O)C=CC1
- H(+) [hydron]: CHEBI:15378; formula H, charge 1; SMILES [H+]
Reaction SMILES (left to right): CCCC([NH3+])CO.NC(=O)C1=CC=C[N+]([C@@H]2O[C@H](COP(=O)([O-])OP(=O)([O-])OC[C@H]3O[C@@H](N4C=NC5=C4N=CN=C5N)[C@H](O)[C@@H]3O)[C@@H](O)[C@H]2O)=C1.[H]O[H]>>CCCC(=O)CO.[H][N+]([H])([H])[H].NC(=O)C1=CN([C@@H]2O[C@H](COP(=O)([O-])OP(=O)([O-])OC[C@H]3O[C@@H](N4C=NC5=C4N=CN=C5N)[C@H](O)[C@@H]3O)[C@@H](O)[C@H]2O)C=CC1.[H+]
Status: approved, chemically balanced.
Comment: Published in: Itoh, N., Yachi, C. and Kudome, T. Determining a novel NAD+-dependent amine dehydrogenase with a broad substrate range from Streptomyces virginiae IFO 12827: purification and characterization. Journal of Molecular Catalysis B: Enzymatic 10 (2000) 281–290. DOI:10.1016/S1381-1177(00)00111-9

Enzymes curated in Swiss-Prot (1 proteins, 1 organisms):
- Streptomyces virginiae (Streptomyces cinnamonensis): ADK75_29445, Amine dehydrogenase (A0A0L8M630; experimental)
